MNXR157728: Galactolipid galactosyltransferase(18:1(9Z)/16:3(6Z,9Z,12Z))

Reaction: Digalactosyl-diacylglycerol(18:1(9Z)/16:3(6Z,9Z,12Z)) + 1,2-Diacyl-sn-glycerol (dihexadec-9-enoyl, n-C16:1) = 1,2-Diacyl-3-O-galactosyl-sn-glycerol(18:1(9Z)/16:3(6Z,9Z,12Z)) + 1,2-Diacyl-3-beta-D-galactosyl-sn-glycerol (n-C16 1)
Not balanced or not checked.

The same reaction in each source database:
- BiGG GGGT_OLE_HDTE_4_h (Galactolipid galactosyltransferase(18:1(9Z)/16:3(6Z,9Z,12Z))): 1,2-Diacyl-sn-glycerol (dihexadec-9-enoyl, n-C16:1) + Digalactosyl-diacylglycerol(18:1(9Z)/16:3(6Z,9Z,12Z)) = 1,2-Diacyl-3-beta-D-galactosyl-sn-glycerol (n-C16 1) + 1,2-Diacyl-3-O-galactosyl-sn-glycerol(18:1(9Z)/16:3(6Z,9Z,12Z))
